Organism: Bacillus subtilis subsp. subtilis str. 168
Source: Abasy Atlas
Method: natural decomposition of the regulatory network into locally independent modules

Genes:
- yfmO: MFS transporter
- yfmP: MerR family transcriptional regulator

Regulatory module: Module M63: copper ion transport
Enriched processes: copper ion transport (GO:0006825, q = 2.9e-02)
